pendimethalin
Mus musculus, Comparative Toxicogenomics Database, MeSH C030856

Interactions in context:
- pendimethalin binds to and results in increased activity of NR1I2 protein (PMID 21115097, 33049310)
